Pathway figure: Active site loop dynamics in mediating ligand release from E. coli dihydrofolate reductase
Paper: Role of active site loop dynamics in mediating ligand release from E. coli dihydrofolate reductase. Amrinder Singh, et al. Biochemistry. ;60(35):2663-2671. PMC8879413, F5

Caption: Catalytic cycle for E. coli DHFR, showing the canonical cycle for the WT enzyme (black) and the alternate pathway enabled by the N23PP/S148 mutations. Rate constants for the dissociation of product and oxidized cofactor are shown in black for WT and red for the N23PP/S148 mutant in complex with ddTHF and NADP+.
